Proposed model of myostatin-induced skeletal muscle wasting and insulin resistanceMyostatin binds to it’s receptor (ActR2B), phosphorylating the Smad2/3 pathway
THE VICIOUS CYCLE OF MYOSTATIN SIGNALING IN SARCOPENIC OBESITY: MYOSTATIN ROLE IN SKELETAL MUSCLE GROWTH, INSULIN SIGNALING AND IMPLICATIONS FOR CLINICAL TRIALS. L.A. CONSITT, et al. J Frailty Aging. ;7(1):21-27. PMC6909929, F1

Proposed model of myostatin-induced skeletal muscle wasting and insulin resistanceMyostatin binds to it’s receptor (ActR2B), phosphorylating the Smad2/3 pathway. Myostatin signaling is responsible for inhibiting Akt phosphorylation which reduces skeletal muscle protein synthesis (increasing sarcopenia) and inhibits skeletal muscle insulin sensitivity. Myostatin is also capable of inhibiting AMPK activity which will reduce GLUT4 translocation to the plasma membrane (reducing glucose uptake and insulin sensitivity) and reduce ACC phosphorylation, reducing lipid oxidation. Lastly, myostatin signaling can reduce GLUT4 protein expression which would reduce the availability of glucose transporters and contribute to skeletal muscle insulin resistance.

Possible Homo sapiens genes, matched automatically to the figure's text: IGF1, IRS1, SMAD2, SMAD3, SMAD4, AKT2, MTOR
